Subunit: SDR39U1
Organism: Homo sapiens

Complexes listed under this subunit:
SDR39U1 x8 [PDB; PDB:4b4o]